Dibucaine
Sus scrofa, Comparative Toxicogenomics Database, MeSH D003992

Effects on cell and tissue processes:
- Dibucaine results in decreased cholinesterase activity, in Plasma (PMID 32795450)
